Type: phenotype
Organism: Homo sapiens

Curated causal relations that act on it:
1. Shelterin complex (complex: TERF1, TERF2, TINF2, TERF2IP, POT1/ACD) up-regulates [this phenotype] (indirect).
  Evidence (PMID 33015044): The shelterin complex has six proteins, containing TRF1, TRF2, POT1, RAP1, TIN2, and TPP1. The shelterin complex is localized to the chromosome end and protects telomeric DNA (Palm and de Lange, 2008). The TTM complex acts as a "linker" and bridges the LINC and shelterin complexes together. The connection between TTM and shelterin complexes is well-known, which is mediated by TERB1 and TRF1
2. TERT (Telomerase reverse transcriptase) up-regulates [this phenotype].
  Evidence (PMID 18680434): Dyskerin was recently found to be associated with active human telomerase (34), and mutations in dyskerin or NOP10 or deletion of the H/ACA motif of hTERC result in diminished telomerase activity
3. TPP1 (Tripeptidyl-peptidase 1) up-regulates [this phenotype] (indirect).
  Evidence (PMID 22101936; Homo sapiens): The mammalian shelterin component TPP1 has essential roles in telomere maintenance and, together with POT1, is required for the repression of DNA damage signaling at telomeres.
4. RINT1 (RAD50-interacting protein 1) down-regulates [this phenotype] (indirect).
  Evidence (PMID 16600870; Homo sapiens, HFF-1 cell): We propose that p130, forming a complex with Rad50 through RINT-1, blocks telomerase-independent telomere lengthening in normal cells.

Regulated entity: Telomere_maintenance
Identifier: SIGNOR-PH148